Reaction: a holo [ClbJ non-ribosomal peptide synthase] (MNXM1134227) + glycine (MNXM29) + ATP (MNXM3) = glycyl-[ClbJ non-ribosomal peptide synthase] (MNXM1134413) + diphosphate (MNXM11) + H(+) (MNXM1) + AMP (MNXM728294)
Mass and charge balanced.
Compounds:
- a holo [ClbJ non-ribosomal peptide synthase] (MNXM1134227; metacycM:ClbJ-NRPS), C14H25N3O8PS*2, charge -1, SMILES [*]N[C@@H](COP(=O)([O-])OCC(C)(C)[C@@H](O)C(=O)NCCC(=O)NCCS)C([*])=O
- glycine (MNXM29; chebi:57305), C2H5NO2, charge 0, SMILES [NH3+]CC(=O)[O-]
- ATP (MNXM3; chebi:30616), C10H12N5O13P3, charge -4, SMILES NC1=NC=NC2=C1N=CN2[C@@H]1O[C@H](COP(=O)([O-])OP(=O)([O-])OP(=O)([O-])[O-])[C@@H](O)[C@H]1O
- glycyl-[ClbJ non-ribosomal peptide synthase] (MNXM1134413; metacycM:Gly-ClbJ-NRPS), C16H28N4O9PS*2, charge -1, SMILES [*]N[C@@H](COP(=O)([O-])OCC(C)(C)[C@@H](O)C(=O)NCCC(=O)NCCSC(=O)CN)C([*])=O
- diphosphate (MNXM11; chebi:33019), HO7P2, charge -3, SMILES [H]OP(=O)([O-])OP(=O)([O-])[O-]
- H(+) (MNXM1; mnx:PROTON), H, charge 1, SMILES [H+]
- AMP (MNXM728294; chebi:456215), C10H12N5O7P, charge -2, SMILES NC1=NC=NC2=C1N=CN2[C@@H]1O[C@H](COP(=O)([O-])[O-])[C@@H](O)[C@H]1O

The same reaction in each source database:
- MetaCyc: ATP + glycine + a holo [ClbJ non-ribosomal peptide synthase] => AMP + diphosphate + glycyl-[ClbJ non-ribosomal peptide synthase] + H+

Names: glyine--[glycyl-carrier protein] ligase
EC numbers: 6.2.1.66 (glyine--[glycyl-carrier protein] ligase)
Source identifiers: MetaCyc RXN-21148
MetaNetX MNXR192903
